tusc3 (ZFIN:ZDB-GENE-050522-381)
Organism: Danio rerio
Type: Gene Ontology causal activity model

Annotated activities:
- tusc3 acts causally upstream of or within magnesium ion transport [genetic interaction: PMID 19717468]